# BirA regulon

Organism: Geobacter sp. FRC-32
Source: RegPrecise 3
Regulator type: Transcription factor
Regulation mode: repressor
Size: 6 genes in 2 operons
Method: comparative genomics reconstruction; positions are relative to the first gene's start codon

Regulated operons:
- bioB-bioD-bioA. Site: TCGTCAACC-(14)-GGTTGACAA at -74 (score 8.4). Genes: bioB (Geob_3008): Biotin synthase (EC 2.8.1.6); bioD (Geob_3009): Dethiobiotin synthetase (EC 6.3.3.3); bioA (Geob_3010): Adenosylmethionine-8-amino-7-oxononanoate aminotransferase (EC 2.6.1.62).
- bioF-bioH-bioC. Site: TCGTTAACC-(14)-GGTTGACGA at -90 (score 7.1). Genes: bioF (Geob_2084): 8-amino-7-oxononanoate synthase (EC 2.3.1.47); bioH (Geob_2085): Biotin synthesis protein bioH; bioC (Geob_2086): Biotin synthesis protein bioC.

Biological process: Biotin biosynthesis
Effector: Biotin
Regulator family: BirA
Regulator locus tag: Geob_2384
Regulog: BirA - Desulfuromonadales
